MNXR156244: CDP-ethanolamine: diacylglycerol ethanolamine phosphotransferase (14:0/22:6(4Z,7Z,10Z,13Z,16Z,19Z))

Reaction: 1,2-Diacyl-sn-glycerol(14:0/22:6(4Z,7Z,10Z,13Z,16Z,19Z)) + CDP-ethanolamine = Phosphatidylethanolamine(14:0/22:6(4Z,7Z,10Z,13Z,16Z,19Z)) + CMP
Not balanced or not checked.
Compounds:
- 1,2-Diacyl-sn-glycerol(14:0/22:6(4Z,7Z,10Z,13Z,16Z,19Z)) (MNXM1091509; biggM:12dgr140226n3)
- CDP-ethanolamine (MNXM1103456; chebi:57876), C11H19N4O11P2, charge -1, SMILES NC1=NC(=O)N([C@@H]2O[C@H](COP(=O)([O-])OP(=O)([O-])OCC[NH3+])[C@@H](O)[C@H]2O)C=C1
- Phosphatidylethanolamine(14:0/22:6(4Z,7Z,10Z,13Z,16Z,19Z)) (MNXM1093844; biggM:pe140226n3)
- CMP (MNXM1103302; chebi:60377), C9H12N3O8P, charge -2, SMILES NC1=NC(=O)N([C@@H]2O[C@H](COP(=O)([O-])[O-])[C@@H](O)[C@H]2O)C=C1

The same reaction in each source database:
- BiGG ETHAPT_MYRS_DHA_c (CDP-ethanolamine: diacylglycerol ethanolamine phosphotransferase (14:0/22:6(4Z,7Z,10Z,13Z,16Z,19Z))): CMP C9H12N3O8P + H+ + Phosphatidylethanolamine(14:0/22:6(4Z,7Z,10Z,13Z,16Z,19Z)) = CDPethanolamine C11H19N4O11P2 + 1,2-Diacyl-sn-glycerol(14:0/22:6(4Z,7Z,10Z,13Z,16Z,19Z))
